Reaction: 4-Hydroxybenzoate <-> 4-Hydroxybenzoate (SABIO-RK)

Rhodopseudomonas palustris: enzyme. Source: Involvement of coenzyme A thioesters in anaerobic metabolism of 4-hydroxybenzoate by Rhodopseudomonas palustris (PMID 2914844).
  - 4-Hydroxybenzoate => 4-Hydroxybenzoate; pH 7.5, 25 °C; concentration(4-Hydroxybenzoate) 5e-08 to 3.6e-05 M, rate const. 1.333e-08 mol s^-1 g^-1, Km(4-Hydroxybenzoate) 3e-07 M
  - 4-Hydroxybenzoate => 4-Hydroxybenzoate